# Zetomipzomib maleate (USAN)
KEGG drug D12513

Properties
Formula: C30H42N4O8. C4H4O4
Exact mass: 702.3112
Mol weight: 702.75

Efficacy
Immunomodulator, Proteasome inhibitor

Targets
PSMB9
PSMB8

Pathways of the targets
Proteasome (hsa03050)

Classification
Target-based classification of drugs > Peptidases and inhibitors > Threonine peptidases > Proteasome family > PSMB8
Target-based classification of drugs > Peptidases and inhibitors > Threonine peptidases > Proteasome family > PSMB9

Comment
Treatment of autoimmune diseases and inflammatory disorders
Chemical structure group: DG03252

Cross-references
CAS: 2170983-62-5
PubChem: 497620926
